Relations of Homo sapiens ANKRD13C-DT in Comparative Toxicogenomics Database, through Pathway Commons
Gene-to-gene relations here were derived automatically, often by joining two papers through a shared chemical. They need not mean that one gene acts on the other.

ANKRD13C-DT has its expression controlled by TGFB1 [PMID 30165855].
ANKRD13C-DT is affected by 17beta-estradiol [PMID 30165855, 31614463]; 2,3,7,8-tetrachlorodibenzodioxine [PMID 20106945, 21632981]; 5-aza-2'-deoxycytidine [PMID 23300844]; 5-fluorouracil [PMID 16584549]; Arsenic Trioxide [PMID 25258189]; CGP 52608 [PMID 28238834]; Copper [PMID 20971185]; N(alpha)-methyl-L-tryptophan [PMID 31054353]; acrylamide [PMID 32763439]; aflatoxin B1 [PMID 27153756]; all-trans-retinoic acid [PMID 33167477]; aristolochic acid A [PMID 33212167]; benzo[a]pyrene [PMID 20106945, 21632981, 27901495]; bis(2-ethylhexyl) phthalate [PMID 31163220]; bisphenol A [PMID 22576693, 29275510]; cadmium atom [PMID 35301059]; cisplatin [PMID 23300844]; cyclosporin A [PMID 20106945]; dimethyl sulfoxide [PMID 24834073]; ethyl methanesulfonate [PMID 23649840]; formaldehyde [PMID 23649840]; hydrogen peroxide [PMID 18951874]; lead(0) [PMID 19921347]; methyl methanesulfonate [PMID 23649840]; niclosamide [PMID 36318118].
ANKRD13C-DT is affected by paracetamol [PMID 22230336, 29067470]; quercetin [PMID 21632981]; rotenone [PMID 29955902]; sodium arsenite [PMID 22714537]; theophylline [PMID 18951874].
ANKRD13C-DT is in a complex with RORA.